Stearic acid induces proinflammatory cytokine production partly through activation of lactate-HIF1A pathway in chondrocytes
Stearic acid induces proinflammatory cytokine production partly through activation of lactate-HIF1α pathway in chondrocytes. Hongming Miao, et al. Sci Rep. 2015;5:13092. PMC4536527, F8

Briefly, circulatory levels of saturate FFA are increased in diet-induced obesity. Saturated FFA could stimulate proinflammatory cytokine production in chondrocytes directly through TLR4. Meanwhile, the elevated FFA stimulates LDH-a-dependent lactate production in chondrocytes and perhaps also in other cells. Consequently, the levels of circulatory lactate are also increased in response to HFD treatment. The increased lactate would stabilize and activate HIF-1α protein in chondrocytes to stimulate the production of VEGF and proinflammatory cytokines. In summary, saturated FFA could stimulate proinflammatory cytokine production in chondrocytes directly through TLR4 or LDHa-lactate-HIF1α pathway, which provides a potential molecular mechanism linking obesity to chronic inflammation in osteoarthritis.

Text mining of the figure suggests these Homo sapiens genes: TLR4, HIF1A, IL1B
Text mining of the figure suggests these Mus musculus genes: Tlr4, Hif1a, nd
